Organism: Pseudomonas aeruginosa PAO1
Location: Cytoplasmic
General function: metabolic process
Specific function: methyltransferase activity

Gene Ontology:
Function: methyltransferase activity
Process: metabolic process

Protein: hypothetical protein (PA3882)